Coregulation of Androgen receptor activity
Source: NCI Pathway Interaction Database, through Pathway Commons. Organism: Homo sapiens.
Genes (61): AKT1, APPL1, AR, BRCA1, CARM1, CASP8, CCND1, CCND3, CDK11B, CDK6, CDKN2A, CMTM2, CTDSP1, CTDSP2, CTNNB1, FHL2, FKBP4, GSN, HIP1, HNRNPA1, KDM1A, KDM3A, KDM4C, KLK2, KLK3, LATS2, MAK, MED1, NCOA2, NCOA4, NCOA6, NKX3-1, NRIP1, PA2G4, PATZ1, PAWR, PELP1, PIAS1, PIAS3, PIAS4, PRDX1, PRKDC, PTK2B, RANBP9, RPS6KA3, SNURF, SRF, SVIL, TCF4, TGFB1I1, TGIF1, TMF1, TMPRSS2, UBA3, UBE2I, UBE3A, VAV3, XRCC5, XRCC6, ZMIZ1, ZNF318
Small molecules (2): 17beta-hydroxy-5alpha-androstan-3-one; testosterone
The pairs below are inferred automatically from reactions and complexes. Any citations are for those, not for the pair itself.

Binary relations derived from the pathway's reactions:
- 17beta-hydroxy-5alpha-androstan-3-one affects AR [PMID 9073609, 9846162, 10188193, 10402478, 10910998, 11118046 and 90 more]; CARM1, CASP8, CCND3, CDK11B, NCOA4, PRDX1, SNURF, UBE2I; CCND1 [PMID 15322241, 18275596, 26804032]; CDK6 [PMID 29581250]; FHL2 [PMID 17975004]; KLK2 [PMID 16705743, 17277772, 18066052, 20601956, 23708653, 29581250]; KLK3 [PMID 9211894, 9231780, 10344732, 10364196, 10428808, 10611280 and 105 more]; NCOA2 [PMID 16648561]; NKX3-1 [PMID 12711008, 16603237, 17131305, 29581250]; TMPRSS2 [PMID 12711008, 16603237, 17679089, 20601956, 22258452, 23708653 and 3 more].
- testosterone affects AR [PMID 9073609, 9710597, 12376534, 12960001, 14628596, 15041469 and 32 more]; CARM1, CASP8, CCND3, CDK11B, CDK6, NCOA2, NCOA4, PRDX1, SNURF, UBE2I; CCND1 [PMID 33728745]; FHL2 [PMID 17975004, 21592394]; KLK2 [PMID 12376534, 16705743, 17277772, 18066052, 21036700, 21592394 and 1 more]; KLK3 [PMID 9211894, 10344732, 10364196, 10428808, 10611280, 10930412 and 69 more]; NKX3-1 [PMID 16603237]; TMPRSS2 [PMID 16603237, 17679089, 21592394, 31586605, 33359661].
- AKT1 changes the state of APPL1 [PMID 12621049].
- ZMIZ1 changes the state of AR [PMID 14609956].
- APPL1 controls expression of KLK3 [PMID 12621049].
- AR controls expression of FHL2 [PMID 17975004]; KLK2 [PMID 16020662, 16705743, 16751804, 17045208, 17277772, 18066052 and 1 more]; KLK3 [PMID 9211894, 10344732, 10364196, 10428808, 10611280, 10625666 and 78 more]; NKX3-1 [PMID 16603237, 17131305, 17303007]; TMPRSS2 [PMID 16603237, 17679089].
- BRCA1 controls expression of KLK3 [PMID 11016951].
- CARM1 controls expression of KLK3 [PMID 11931767, 14612401, 16455820, 16461774, 16705743, 17108144 and 1 more].
- CASP8 controls expression of KLK3 [PMID 17170703].
- Each of CCND1, CDK6 controls expression of KLK3 [PMID 10344732, 15790678].
- Each of CCND3, CDK11B controls expression of KLK3 [PMID 11931767, 14612401, 16705743, 17698582].
- CDKN2A controls expression of KLK3 [PMID 15790678].
- CMTM2 controls expression of KLK3 [PMID 14576337].
- Each of CTDSP1, CTDSP2 controls expression of KLK3 [PMID 16724108].
- CTNNB1 controls expression of KLK3 [PMID 11792709].
- Each of FHL2, PELP1 controls expression of KLK3 [PMID 17192406].
- FKBP4 controls expression of KLK3 [PMID 17142810].
- GSN controls expression of KLK3 [PMID 12941811].
- HIP1 controls expression of KLK3 [PMID 16027218].
- HNRNPA1 controls expression of KLK3 [PMID 17110431].
- KDM1A controls expression of KLK3 [PMID 16079795, 29581250].
- KDM3A controls expression of KLK3, NKX3-1, TMPRSS2 [PMID 16603237].
- KDM4C controls expression of KLK2, KLK3 [PMID 17277772].
- LATS2 controls expression of KLK3 [PMID 15131260].
- MAK controls expression of KLK3 [PMID 16951154].
- MED1 controls expression of KLK3 [PMID 12218053].
- NCOA2 controls expression of KLK3 [PMID 11931767, 12682292, 14612401, 16322096, 16455820, 16461774 and 3 more].
- NCOA4 controls expression of KLK3 [PMID 15166229].
- NCOA6 controls expression of KLK3 [PMID 14645241].
- NRIP1 controls expression of KLK3 [PMID 15784617].
- PA2G4 controls expression of KLK3 [PMID 12165860].
- PATZ1 controls expression of KLK3 [PMID 11719514].
- PAWR controls expression of KLK3 [PMID 16720717].
- Each of PIAS1, PIAS3, PIAS4 controls expression of KLK3 [PMID 11439351].
- PRDX1 controls expression of KLK3 [PMID 17909037].
- Each of PRKDC, XRCC5, XRCC6 controls expression of KLK3 [PMID 15640154].
- Each of PTK2B, TGFB1I1 controls expression of KLK3 [PMID 11856738].
- RANBP9 controls expression of KLK3 [PMID 12361945].
- RPS6KA3 controls expression of KLK3 [PMID 15833840].
- SRF controls expression of FHL2 [PMID 17975004].
- SVIL controls expression of KLK3 [PMID 11792840].
- TCF4 controls expression of KLK3 [PMID 12799378].
- TGIF1 controls expression of KLK3 [PMID 11682623].
- TMF1 controls expression of KLK3 [PMID 10428808].
- UBA3 controls expression of KLK3 [PMID 11818503].
- UBE3A controls expression of KLK3 [PMID 16254014].
- VAV3 controls expression of KLK3 [PMID 16384856].
- ZNF318 controls expression of KLK3 [PMID 15882980, 16446156].
- Found in complexes with one another: AR, CARM1, NCOA2.
- Found in complexes with one another: AR, CCND3, CDK11B.
- Found in complexes with one another: AR, CASP8.
- Found in complexes with one another: AR, CCND1.
- Found in complexes with one another: AR, CDK6.
- Found in complexes with one another: AR, NCOA4.
- Found in complexes with one another: AR, PRDX1.
- Found in complexes with one another: AR, SNURF.
- Found in complexes with one another: AR, UBE2I.
- Found in complexes with one another: PRKDC, XRCC5, XRCC6 [PMID 1465419, 8422676, 8486698, 9442054, 10783163, 10984620 and 18 more].